Clu: innate immunity interactions
Curated in InnateDB. Organism: Mus musculus.

- Hif1a interacts with Clu (physical association; Clu dna). chromatin immunoprecipitation assay, epithelial cell, prostate adenocarcinoma cell line, PMID 24599003